Pathway: ADP-L-glycero-beta-D-manno-heptose biosynthesis
Organism: Polaromonas sp. (strain JS666 / ATCC BAA-500)

Class: Nucleotide-sugar biosynthesis

Sub-pathway: ADP-L-glycero-beta-D-manno-heptose from D-glycero-beta-D-manno-heptose 7-phosphate
Step 4 of 4: ADP-L-glycero-D-manno-heptose-6-epimerase, gene hldD (Bpro_1784), UniProt Q12CM2, EC 5.1.3.20
  ADP-D-glycero-beta-D-manno-heptose = ADP-L-glycero-beta-D-manno-heptose [RHEA:17577]
  Cofactors: NADP(+)
  Evidence for the pathway: by sequence model
